MNXR196804: reaction in the MetaNetX namespace

Reaction: D-glucose (MNXM1364061) + L-arabinose (MNXM1369602) + ginsenoside F2 (MNXM1371025) = (20S)-ginsenoside Rb2 (MNXM731884) + 2 H2O (WATER)
Mass and charge balanced.

The same reaction in each source database:
- ModelSEED rxn41805: 2 H2O + ginsenoside Rb2 = D-Glucose + L-Arabinose + ginsenoside F2
